MNXR184330: cholest-4-en-3-one 26-monooxygenase [(25R)-3-oxocholest-4-en-26-oate forming]

Reaction: (25R)-3-oxocholest-4-en-26-oate + 6 Oxidized-ferredoxins + 4 H2O = 5 H(+) + 6 Reduced-ferredoxins + 3 O2 + cholest-4-en-3-one
Mass and charge balanced.
Compounds:
- (25R)-3-oxocholest-4-en-26-oate (MNXM100988; chebi:71570), C27H41O3, charge -1, SMILES C[C@H](CCC[C@@H](C)[C@H]1CC[C@H]2[C@@H]3CCC4=CC(=O)CC[C@]4(C)[C@H]3CC[C@]12C)C(=O)[O-]
- Oxidized-ferredoxins (MNXM588581; seedM:cpd27757), Fe2S2*8, charge 6, SMILES [*][*][Fe+3]1([*][*])S[Fe+3]([*][*])([*][*])S1
- H2O (WATER; mnx:WATER), H2O, charge 0, SMILES [H]O[H]
- H(+) (MNXM1; mnx:PROTON), H, charge 1, SMILES [H+]
- Reduced-ferredoxins (MNXM681091; seedM:cpd28082), Fe2S2*8, charge 5, SMILES [*][*][Fe+2]1([*][*])S[Fe+3]([*][*])([*][*])S1
- O2 (MNXM735438; chebi:15379), O2, charge 0, SMILES O=O
- cholest-4-en-3-one (MNXM973; chebi:16175), C27H44O, charge 0, SMILES CC(C)CCC[C@@H](C)[C@H]1CC[C@H]2[C@@H]3CCC4=CC(=O)CC[C@]4(C)[C@H]3CC[C@]12C
EC numbers: 1.14.15.28 (cholest-4-en-3-one 26-monooxygenase [(25R)-3-oxocholest-4-en-26-oate forming])

The same reaction in each source database:
- ModelSEED rxn41947: 3 O2 + 5 H+ + Cholestenone + 6 Reduced-ferredoxins = 4 H2O + 6 Oxidized-ferredoxins + (25R)-3-oxo-4-cholesten-26-oate
